EC 3.5.4.32: 8-oxoguanine deaminase (BRENDA)
Reaction: 8-oxoguanine + H2O = Urate + NH3
Class: Hydrolases > Acting on carbon-nitrogen bonds, other than peptide bonds > In cyclic amidines
Synonyms: 8-OGD, Pa0142

Hall, R.S.; Fedorov, A.A.; Marti-Arbona, R.; Fedorov, E.V.; Kolb, P.; Sauder, J.M.; Burley, S.K.; Shoichet, B.K.; Almo, S.C.; Raushel, F.M. The hunt for 8-oxoguanine deaminase (2010), J. Am. Chem. Soc., 132, 1762-1763.
Organisms: Pseudomonas aeruginosa, unidentified
Protein: PA0142 (Q9I6Z0) [Pseudomonas aeruginosa]; identified from environmental DNA sequencing efforts in the Sargasso Sea [unidentified]
Natural substrates and products: 8-oxoguanine + H2O -> 8-oxoxanthine + NH3 (8-oxoguanine (8-oxoG), which is formed by the oxidation of guanine within DNA via reactive oxygen species. If uncorrected, this modification leads to the incorporation of 8-oxoG:A mismatches and eventually to G:C to T:A transversions) [unidentified]; 8-oxoguanine + H2O -> urate + NH3 (8-oxoguanine (8-oxoG), which is formed by the oxidation of guanine within DNA via reactive oxygen species. If uncorrected, this modification leads to the incorporation of 8-oxoG:A mismatches and eventually to G:C to T:A transversions) [Pseudomonas aeruginosa]
Substrates and products: 8-oxoguanine + H2O -> 8-oxoxanthine + NH3 [unidentified]; 8-oxoguanine + H2O -> urate + NH3 (kcat/Km value of 8-oxoguanine is an order of magnitude larger than that for the next best compound tested) [Pseudomonas aeruginosa]; ammeline + H2O -> ? [Pseudomonas aeruginosa]; guanine + H2O -> xanthine + NH3 [unidentified, Pseudomonas aeruginosa]; isocytosine + H2O -> ? [unidentified, Pseudomonas aeruginosa]
Metals and ions: Zn2+ (a single zinc ion is bound in the active site. The divalent cation is coordinated to two histidine residues (H93 and H95)) [unidentified]
KM: the limited solubility of 8-oxoguanine prevents an accurate measurement of kcat and Km, but the kcat/Km value of is an order of magnitude larger than that for the next best compound tested [Pseudomonas aeruginosa]; 1 mM for guanine (pH and temperature not specified in the publication) [unidentified]; 1.6 mM for isocytosine (pH and temperature not specified in the publication) [unidentified]; 1.8 mM for isocytosine (pH and temperature not specified in the publication) [Pseudomonas aeruginosa]; 2.6 mM for guanine (pH and temperature not specified in the publication) [Pseudomonas aeruginosa]
kcat: the limited solubility of 8-oxoguanine prevents an accurate measurement of kcat and Km, but the kcat/Km value of is an order of magnitude larger than that for the next best compound tested [Pseudomonas aeruginosa]; 3.3 s-1 for guanine (pH and temperature not specified in the publication) [Pseudomonas aeruginosa]; 3.9 s-1 for isocytosine (pH and temperature not specified in the publication) [Pseudomonas aeruginosa]; 52 s-1 for guanine (pH and temperature not specified in the publication) [unidentified]; 62 s-1 for isocytosine (pH and temperature not specified in the publication) [unidentified]
kcat/KM: 0.4 mM-1 s-1 for guanine (pH and temperature not specified in the publication) [Pseudomonas aeruginosa]; 2.2 mM-1 s-1 for isocytosine (pH and temperature not specified in the publication) [Pseudomonas aeruginosa]; 20 mM-1 s-1 for 8-oxoguanine (pH and temperature not specified in the publication) [Pseudomonas aeruginosa]; 52 mM-1 s-1 for guanine (pH and temperature not specified in the publication) [unidentified]; 270 mM-1 s-1 for 8-oxoguanine (pH and temperature not specified in the publication) [unidentified]; 392 mM-1 s-1 for isocytosine (pH and temperature not specified in the publication) [unidentified]
Subunits: dimer [unidentified]
Crystal structure: the crystals of the SeMet Pa0142 homologue complexed with Zn2+ are grown by vapor diffusion at room temperature [unidentified]
Cloning: codon-optimized for expression in Escherichia coli [unidentified]
Names used: 8-OGD [unidentified, Pseudomonas aeruginosa]; Pa0142 [Pseudomonas aeruginosa]

Zhang, X.; Zhao, Y.; Duan, X.; Zhang, H.; Cao, Z.; Mo, Y. Mechanisms for the deamination reaction of 8-oxoguanine catalyzed by 8-oxoguanine deaminase a combined QM/MM molecular dynamics study (2016), J. Theor. Comput. Chem., 15, 1650066 .
Organisms: Pseudomonas aeruginosa, Pseudomonas aeruginosa DSM 22644
Protein: PA0142 (Q9I6Z0) [Pseudomonas aeruginosa, Pseudomonas aeruginosa DSM 22644]
Substrates and products: 8-oxoguanine + H2O -> urate + NH3 [Pseudomonas aeruginosa, Pseudomonas aeruginosa DSM 22644]; the rate-limiting step corresponds to the nucleophilic attack from the zinc-coordinating hydroxide group to free 8-oxoguanine. Residues Trp115, Trp123 and Leu119 connect to O8 of 8-oxoguanine with hydrogen bonds. Both Glu218 and a water molecule can be used as proton shuttles, and a water molecule plays a major role in proton transfer to the substrate [Pseudomonas aeruginosa, Pseudomonas aeruginosa DSM 22644]
Names used: 8-oxoGD [Pseudomonas aeruginosa]; Pa0142 [Pseudomonas aeruginosa]